Pathway figure: Dropout analysis of module 3 biosynthetic genes
Paper: Discovery and engineering of colchicine alkaloid biosynthesis. Ryan S. Nett, et al. Nature. ;584(7819):148-153. PMC7958869, F12

Caption: Metabolic engineering of the full pathway to N-formyldemecolcine (10) in N. benthamiana was compared to transient co-expression systems in which individual module 3 enzymes were removed. a) Accumulation of proposed pathway intermediates within dropout experiments. Gray boxes to the left of the graph indicate biosynthetic genes/modules included within a co-expression experiment, while white boxes indicate their absence. Shown for each intermediate is the mean extracted ion abundance (n=3, ± standard deviation) for the exact ion mass [M+H]+ (for 10, both [M+H]+ and [M+Na]+), as well as the retention time (r.t.) that corresponds to each compound. b) Dropout of GsOMT1 from the full engineered pathway leads to accumulation of a new compound with a mass equivalent to 2 (m/z 300.1594), as shown via LC-MS chromatograms. The newly identified peak is indicated via the arrow. EIC = extracted ions chromatogram. c) Transient co-expression of GsOMT1 or GsNMTt with module 1, module 2, and Δ24-CjNCS (for production of 1). Shown are the LC-MS chromatograms for the substrate (1, m/z 286.1438), singly-methylated products (2a and 2b, m/z 300.1574) and doubly-methylated product (3, m/z 314.1751). d) MS/MS fragmentation spectrum of 2a/2 (collision energy of 20V), as well as a tabulated list and putative structures for the ion fragments. e) MS/MS fragmentation spectrum of 2b (collision energy of 20V), as well as a tabulated list and putative structures for the ion fragments. Note that fragment B (m/z 269) supports the placement of the methyl group on the nitrogen. For reference, compare to fragment B of 2a in panel “d”. f) Comparative consumption of 1 by GsOMT1 and GsNMTt. Gray boxes indicate the presence of a gene/module within the co-expression experiment, while a white box indicates its absence. n=3 for each reaction; statistical comparisons made using Dunnett’s test with comparison to the module 1/module 2/Δ24-CjNCS control. g) Proposed scheme for the initial methylations of 1. All experiments shown in this figure were performed once.
